Enzyme: TSSK3
Organism: Homo sapiens
Modification: phosphorylation
Protein name: Testis-specific serine/threonine-protein kinase 3

Substrates and sites (the sources may list a subunit or partner of the modifying enzyme):
TSSK3: Ser166 [KEA, SIGNOR; PMID 16336268]; Thr168 [KEA; PMID 16336268]